Enzyme class EC 1.16.99.-: Oxidoreductases > Oxidizing metal ions > With other acceptors

Members:

- EC 1.16.99.1: [Co(II) methylated amine-specific corrinoid protein] reductase. (1) 2 Co(II)-[methylamine-specific corrinoid protein] + AH2 + ATP + H2O = 2 Co(I)-[methylamine-specific corrinoid protein] + A + ADP + phosphate + 3 H(+). (2) 2 Co(II)-[dimethylamine-specific corrinoid protein] + AH2 + ATP + H2O = 2 Co(I)-[dimethylamine-specific corrinoid protein] + A + ADP + phosphate + 3 H(+). (3) 2 Co(II)-[trimethylamine-specific corrinoid protein] + AH2 + ATP + H2O = 2 Co(I)-[trimethylamine-specific corrinoid protein] + A + ADP + phosphate + 3 H(+)
